Organism: Homo sapiens

Complexes listed under this subunit:
- HT_DM_Cluster504: FERMT3, [this subunit], FERMT1 [Compleat; PMID 22036573]

Subunit: FERMT2